MNXR178133: CPXA-RXN.c

Reaction: ATP + CPXA-MONOMER = ADP + PHOSPHO-CPXA
Not balanced or not checked.
Compounds:
- ATP (MNXM3; chebi:30616), C10H12N5O13P3, charge -4, SMILES NC1=NC=NC2=C1N=CN2[C@@H]1O[C@H](COP(=O)([O-])OP(=O)([O-])OP(=O)([O-])[O-])[C@@H](O)[C@H]1O
- CPXA-MONOMER (MNXM507195; seedM:cpd29183)
- ADP (MNXM40333; chebi:456216), C10H12N5O10P2, charge -3, SMILES NC1=NC=NC2=C1N=CN2[C@@H]1O[C@H](COP(=O)([O-])OP(=O)([O-])[O-])[C@@H](O)[C@H]1O
- PHOSPHO-CPXA (MNXM680521; seedM:cpd29497)

The same reaction in each source database:
- ModelSEED rxn27767 (CPXA-RXN.c): ATP + CPXA-MONOMER = ADP + PHOSPHO-CPXA
